RAET1G (retinoic acid early transcript 1G)
Signalling relations curated in SPIKE. Organism: Homo sapiens.

Interacts with: KLRC4 (Y2H) [PMID 17145710]